Possible Homo sapiens genes, matched automatically to the figure's text: KIN, MPO, PNMT, THRA, ADO, DBH, MAPDA

Caption: The redundant synthesis networks of immunosuppressive metabolites. Kynurenine pathway (left—green). After being imported into a cell by amino acid transporters, tryptophan is oxidized by one of three enzymes—IDO1, IDO2, or TDO2—to n-formyl-L-kynurenine, which is then converted to kynurenine by formamidases. Kynurenine may exit the cell through the LAT1, which simultaneously imports tryptophan, or continue down the kynurenine pathway until converted into xanthurenic acid (XANA) (major route) or nicotinamide adenine dinucleotide (NAD+) (minor route). Four different kynurenine aminotransferase (KAT) enzymes can transaminate kynurenine into kynurenic acid. Alternatively, kynurenine can be converted into 3-hydroxy-kynurenine by kynurenine 3-hydroxylase (K-3-H), or into anthranilic acid by kynureninase. 3-hydroxy-kynurenine may be converted to XANA (by KATs) or 3-hydroxyanthranilic acid (3-OHA) by kynureninase. 3-OHA may also be produced from anthranilic acid by 3-hydroxyanthranilic acid 3,4-hydroxylase (3 H-3,4-H). 3-OHA is converted into quinolinic acid by 3-hydroxyanthranilic acid 3,4-dioxygenase (3 H-3,4-D), and quinolinic acid phosphoribosyl transferase mediates the conversion of quinolinic acid to NAD+. XANA and kynurenic acid can be transported out of the cell by the OAT1 and OAT3, while connexin 43 allows NAD+ transport. Adenosine synthesis pathways (top center—yellow): adenosine synthesis occurs extracellularly in the tumor microenvironment and can use either ATP or NAD+ as a pathway substrate. ATP (or ADP to a lesser extent) can be dephosphorylated by CD39 or 6 other NTPDases into AMP. NAD+ can be converted to AMP directly by CD203a or through an ADP ribose (ADPR) intermediate by CD38 (followed by conversion to AMP by CD203a). AMP can also be generated from cAMP. cAMP is synthesized from protein Gs-activated adenylate cyclase from ATP. Intracellular cAMP can be excreted through multidrug resistance proteins 4, 5, or 8 into the extracellular space where a family of ecto-phosphodiesterases convert cAMP into AMP. AMP is finally dephosphorylated to adenosine by six possible enzymes, most prominently CD73. Adenosine can be deaminated to produce inosine by adenosine deaminase 1 (ADA) (membrane-attached via CD26) or 2. AMP can also be deaminated into IMP by AMP deaminase, and IMP can be dephosphorylated by CD73 to generate inosine (not shown). (Nor)epinephrine synthesis pathways (bottom center—magenta): schematic adapted from Molinoff and Axelrod. Epinephrine synthesis begins with tyrosine (TYR) and typically proceeds through L-dopa, dopamine (DOP), and norepinephrine (NOR) intermediates, though a parallel biosynthetic pathway exits. (Nor)epinephrine are exported through an undetermined mechanism. Prostaglandin E2 synthesis pathways (right—Blue): phospholipase A2s cleave AA from the inner leaflet of the cell membrane. Free AA is converted to PGH2 by the cyclooxygenase enzymes (COX-1, COX-2, and in the brain, COX-3). PGH2 is then converted to PGE2 by mPGES-1, mPGES-2, or cPGES (or p23), though PGH2 is also a precursor for several other prostaglandin derivatives (indicated by multiple reaction arrows stemming from PGH2 into the cytosol). PGE2 can also be generated when 8-iso-PGE2 undergoes epimerization. PGE2 is exported by MRP 1, MRP 2, or MRP 4. All proteins are denoted by text within shapes while metabolites are free-floating text. Straight lines indicate an enzyme catalyzed reaction, curved lines indicate transport or are drawn for clarity, and curved dotted lines indicate an undetermined transport mechanism. Stacked proteins indicate the existence of more than one enzyme capable of performing the indicated metabolic reaction. Up to 19 phospholipase enzymes exist in mammals, but only 1 is shown for clarity. 3-OHK, 3-hydroxykynurenine; AA, arachidonic acid; AAD, aromatic acid decarboxylase; ADO, adenosine; ANTHA, anthranilic acid; cAMP, cyclic AMP; CD, cluster of differentiation; CFE, catecholamine-forming enzyme; cPGES, cytosolic prostaglandin E synthase; DBH, dopamine-beta-hydroxylase; EPI, epinephrine; GCAP, germ cell alkaline phosphatase; IDO, indoleamine 2,3-dioxygenase; IAP, intestinal alkaline phosphatase; IMP, inosine monophosphate; INO, inosine; KYNA, kynurenic acid; KYN, kynurenine; KYNase, kynureninase; LAT, L-type/large neutral amino acid transporter; mPGES, microsomal PGE synthase; MRP, multidrug resistance-associated protein; NFL KYN, N-formyl-L-KYN; NM EPI, N-methyl epinephrine; NMT, non-specific methyltransferase; NTPDase, ectonucleoside triphosphate diphosphohydrolase; OAT, organic ion transporter; OCT, octopamine; PDE, phosphodiesterase; PGH2, prostaglandin H2; PLAP, placental alkaline phosphatase; PNMT, phenylethanolamine-N-methyltransferase; QAPT, quinolinic acid phosphoribosyl transferase; QUINA, quinolinic acid; SYN, synephrine; TDO, tryptophan 2,3-dioxygenase; TNAP, tissue-non-specific alkaline phosphatase; TRACP, tartrate-resistant acid phosphatase; TRP, tryptophan; TYRA, tyramine.
Paper: Immunosuppressive metabolites in tumoral immune evasion: redundancies, clinical efforts, and pathways forward. Maria Rain Jennings, et al. J Immunother Cancer. 2021;9(10):e003013. PMC8527165, F1
Pathway figure: Immunosuppressive metabolites in tumoral immune evasion: redundancies, clinical efforts, and pathways forward
